Simplified scheme of the role of M1 macrophages in inflammation-driven carcinogenesis and the potential anticarcinogenic effect of PPAR ligands
Macrophages, PPARs, and Cancer. Jo A. Van Ginderachter, et al. PPAR Res. 2008;2008:169414. PMC2443396, F1

Simplified scheme of the role of M1 macrophages in inflammation-driven carcinogenesis and the potential anticarcinogenic effect of PPAR ligands. In the context of chronic pathogen infection or chemically induced chronic inflammation, exogenous and/or endogenous ligands for Toll-like receptors are present, which stimulate NF-κB activation via the MyD88 pathway. Also inflammatory cytokines such as TNFα and IL-1β stimulate NF-κB activatity through their respective cytokine receptors (CRs). Subsequently, NF-κB transcribes a number of carcinogenic mediators, including IL-6, TNFα, COX-2, and iNOS amongst others. PPAR ligands are able to interfere with the induction of these inflammatory mediators, using different mechanisms. Activated PPARγ tranrepresses NF-κB activity, activated PPARα physically interacts with NF-κB, and activated PPARβ/δ unleashes the transcriptional repressor Bcl-6. Note that the anticarcinogenic actions of the PPAR agonists are only seen in inflammatory tumorigenesis but not in noninflammatory carcinogenesis.
